estradiol-17 beta-glucuronide
Mus musculus, Comparative Toxicogenomics Database, MeSH C025483

Interactions in context:
- ABCB4 protein affects the export of estradiol-17 beta-glucuronide (PMID 11302927)
- SLCO1A1 protein affects the uptake of estradiol-17 beta-glucuronide (PMID 21561886)
- SLCO1A1 protein results in increased uptake of estradiol-17 beta-glucuronide (PMID 34619012)
- SLCO1A4 protein affects the uptake of estradiol-17 beta-glucuronide (PMID 21561886)
- SLCO1B2 protein affects the susceptibility to estradiol-17 beta-glucuronide (PMID 18296417)
